Rnf112 (MGI:MGI:106611)
Organism: Mus musculus
Type: Gene Ontology causal activity model

Annotated activities:
- Rnf112 acts causally upstream of or within G1 to G0 transition involved in cell differentiation (occurs in neuroblast (sensu Vertebrata)) [mutant phenotype: PMID 21566658]
- Rnf112 acts causally upstream of or within positive regulation of glial cell differentiation [mutant phenotype: PMID 21566658]
- Rnf112 acts causally upstream of or within positive regulation of neuron differentiation [mutant phenotype: PMID 21566658]
Other statements:
- Rnf112 (located in cytoplasm) [direct assay: PMID 9806830]
- Rnf112 (located in nucleus) [direct assay: PMID 9806830]